bupropion degradation

8 reactions in ModelSEED biochemistry, ordered through shared intermediates.

1. RXN66-182.c (rxn26842): R,R-threo-hydrobupropion => 2 H+ + Bupropion. dG'0 -7.2 +/- 0.5 kcal/mol (eQuilibrator)
2. RXN66-181.c (rxn26840): O2 + Bupropion + Reduced-Flavoproteins <=> H2O + H+ + hydroxybupropion + Oxidized-Flavoproteins. EC 1.14.14.1
3. RXN66-183.c (rxn26843): R,S-hydrobupropion => 2 H+ + Bupropion. dG'0 -7.2 +/- 0.5 kcal/mol (eQuilibrator)
4. RXN66-184.c (rxn26844): Bupropion => 3-chlorobenzoate
5. RXN66-185.c (rxn26845): H2O + m-chlorohippurate => Glycine + 3-chlorobenzoate
6. unnamed reaction (rxn41119): Acceptor + R,R-threo-hydrobupropion <=> Bupropion + Donor-H2
7. unnamed reaction (rxn42799): O2 + Bupropion + Reduced flavin <=> H2O + H+ + Flavin + hydroxybupropion
8. unnamed reaction (rxn47380): Acceptor + R,S-hydrobupropion <=> Bupropion + Donor-H2

Classes: Degradation/Utilization/Assimilation-Other; Degradation/Utilization/Assimilation